CXCL3: pathway-derived functional interactions
Reactome functional interaction network. Organism: Homo sapiens.

CXCL3 is functionally linked, without direction, to [same complex, shared input] CXCR2, GNAI1, GNAI2, GNAI3, GNAT3, GNB1, GNG2.
CXCL3 is inhibited by (-) [inhibition] GPSM1, GPSM3.